MNXR108077: 3'-phosphoadenylylsulfate:quercetin-3,3'-bissulfate 7-sulfotransferase

Reaction: adenosine 3',5'-bisphosphate (MNXM1103458) + H(+) (MNXM1) + quercetin 3,3',7-trissulfate (MNXM4093) = 3'-phosphoadenylyl sulfate (MNXM1104555) + quercetin 3,3'-bissulfate (MNXM2423)
Mass and charge balanced.
EC numbers: 2.8.2.28 (quercetin-3,3'-bissulfate 7-sulfotransferase)

The same reaction in each source database:
- KEGG R03289 (3'-phosphoadenylylsulfate:quercetin-3,3'-bissulfate 7-sulfotransferase): 3'-Phosphoadenylyl sulfate + Quercetin 3,3'-bissulfate <=> Adenosine 3',5'-bisphosphate + Quercetin 3,3',7-trissulfate
- MetaCyc 2.8.2.28-RXN: quercetin-3,3'-bissulfate + 3'-phosphoadenylyl-sulfate => adenosine 3',5'-bisphosphate + quercetin 3,3',7-trissulfate
- Rhea 21860: quercetin 3,3'-bissulfate + 3'-phosphoadenylyl sulfate = quercetin 3,3',7-trissulfate + adenosine 3',5'-bisphosphate + H(+)
- ModelSEED rxn02354 (3'-Phosphoadenylylsulfate:quercetin-3,3'-bissulfate 7-sulfotransferase; 3'-Phosphoadenylylsulfate:quercetin-3,3'-bissulfate; 3'-phosphoadenylyl-sulfate:quercetin-3,3'-bissulfate 7-sulfotransferase; 7-sulfotransferase; PAPS:flavonol 3,3'/3,4'-disulfate 7-sulfotransferase; Quercetin-3,3'-bissulfate 7-sulfotransferase; R03289; flavonol 7-sulfotransferase; quercetin-3,3'-bissulfate 7-sulfotransferase): 3-phosphoadenylylsulfate + Quercetin 3,3'-bissulfate = Adenosine 3-5-bisphosphate + H+ + Quercetin 3,3',7-trissulfate
- ModelSEED rxn32554 (Quercetin-3,3'-bissulfate 7-sulfotransferase; 3'-Phosphoadenylylsulfate:quercetin-3,3'-bissulfate; 3'-Phosphoadenylylsulfate:quercetin-3,3'-bissulfate 7-sulfotransferase; 3'-phosphoadenylyl-sulfate:quercetin-3,3'-bissulfate 7-sulfotransferase; 7-sulfotransferase; PAPS:flavonol 3,3'/3,4'-disulfate 7-sulfotransferase; flavonol 7-sulfotransferase; quercetin-3,3'-bissulfate 7-sulfotransferase; rxn80_x): 3-phosphoadenylylsulfate + Quercetin 3,3'-bissulfate = Adenosine 3-5-bisphosphate + H+ + Quercetin 3,3',7-trissulfate
